Complex: DERL2-SELENOS-VCP complex
Species: Homo sapiens
Database: CORUM
Description: SelK has higher affinity for Derlin-1, whereas SelS has higher affinity for Derlin-2. This suggests that the selenoproteins SelK and SelS could determine the nature of the substrate translocated through the Derlin channel (PMID:22016385).
Synonyms: p97/VCP-VIMP-DERL2 complex
Functions: endoplasmic reticulum; endoplasmic reticulum unfolded protein response; ERAD pathway
Cell line: HeLa cells, HEK293 cells
Purification: coimmunoprecipitation
Reference: PMID 16186509

Subunits (3):
- SELENOS (selenoprotein S): Selenoprotein S
- DERL2 (derlin 2): Derlin-2
- VCP (valosin containing protein): Transitional endoplasmic reticulum ATPase
